Pathway figure: Signaling involving TLR2 and TLR4 in strenuous and moderate aerobic exercise
Paper: Aerobic but not Resistance Exercise Can Induce Inflammatory Pathways via Toll-Like 2 and 4: a Systematic Review. Paula Andréa Malveira Cavalcante, et al. Sports Med Open. 2017 Dec;3:42. PMC5705532, Fig. 1
Automatic matches of the figure's words to Homo sapiens gene names (unchecked): TLR2, TLR4, STAT3, MTOR, IL10

Caption: Signaling involving TLR2 and TLR4 in strenuous and moderate aerobic exercise. Excess physical exercise increases LPS levels and contributes to TLR2, TLR4, and NF-kB upregulation. As a consequence, there is an increase in circulating pro-inflammatory cytokines. Stimuli of exercise stress transmit nerve impulses to the brain, raising the levels of counter-regulatory hormones such as cortisol. Accordingly, high mitochondrial oxidative stress induced by strenuous aerobic exercise causes excessive intracellular ROS formation that also upregulates NF-kB expression, intensifying the acute inflammation state. Under these excessive stress conditions, adaptive immunity can be triggered by the increase in costimulatory molecules in antigen-presenting cells, thus activating T cells. In contrast, the regular physical exercise of moderate intensity reduces LPS, TLR2, TLR4, and NF-kB expression. Under these conditions, NF-kB does not translocate to the cell nucleus. Instead, the anti-inflammatory pathway PI3K/AKT/mTOR is activated, promoting the production of anti-inflammatory cytokines such as IL-10 that inactivate TNF-α. Physical exercise at a moderate intensity also has a compensatory effect against the exacerbated production of reactive oxygen and nitrogen species responsible for the oxidative damage. Elevated production of IGF-1 is observed after exercise. IGF-1 provides an anti-inflammatory effect on the skeletal muscle cells, reducing the expression of the pro-inflammatory cytokines through a decrease of TLR4 expression
